Complex: ITGAV-ITGB5-ADAM9 complex
Species: Homo sapiens
Database: CORUM
Description: MDC-9 interacts with alpha(v)beta(5) in an RGD-independent manner.
Synonyms: integrin complex
Functions: protein binding; cell adhesion
Purification: fluorescence-activated cell sorting
Reference: PMID 11162558

Subunits (3):
- ADAM9 (ADAM metallopeptidase domain 9): Disintegrin and metalloproteinase domain-containing protein 9
- ITGAV (integrin subunit alpha V): Integrin alpha-V
- ITGB5 (integrin subunit beta 5): Integrin beta-5
